A compound

Properties:
  Formula: C31H48O2S2
  Exact mass: 516.3096
  Mol weight: 516.85

This compound is Probucol.
KEGG compound C07373

Comment:
  Same as: D00476

Cross-references:
  CAS: 23288-49-5
  PubChem: 9577
  NIKKAJI: J20.410B
